enabled by YNL018C Scer
Organism: Saccharomyces cerevisiae S288C
Type: Gene Ontology causal activity model

Activities:
1. activity of YNL018C [PMID 36441813]
   is causally upstream of or within sexual sporulation resulting in formation of a cellular spore [PMID 36441813]

Gene products: YNL018C